Left side:
- 3-dehydro-6-deoxo-28-norteasterone: CHEBI:188989; formula C27H46O3, charge 0; SMILES CC(C)C[C@@H](O)[C@H](O)[C@@H](C)[C@H]1CC[C@H]2[C@@H]3CC[C@H]4CC(=O)CC[C@]4(C)[C@H]3CC[C@]12C
- reduced [NADPH--hemoprotein reductase]: GENERIC:11964; reactive part FMNH2 (CHEBI:57618)
- O2 [dioxygen]: CHEBI:15379; formula O2, charge 0; SMILES O=O
Right side:
- 3-dehydro-6alpha-hydroxy-28-norteasterone [3-dehydro-6α-hydroxy-28-norteasterone]: CHEBI:188990; formula C27H46O4, charge 0; SMILES CC(C)C[C@@H](O)[C@H](O)[C@@H](C)[C@H]1CC[C@H]2[C@@H]3C[C@H](O)[C@H]4CC(=O)CC[C@]4(C)[C@H]3CC[C@]12C
- oxidized [NADPH--hemoprotein reductase]: GENERIC:11965; reactive part FMN (CHEBI:58210)
- H2O [water]: CHEBI:15377; formula H2O, charge 0; SMILES O
- H(+) [hydron]: CHEBI:15378; formula H, charge 1; SMILES [H+]
Reaction SMILES (left to right): [H][C@@]12CC[C@]3([H])[C@]([H])(CC[C@@]4(C)[C@@]3([H])CC[C@]4([H])[C@H](C)[C@@H](O)[C@H](O)CC(C)C)[C@@]1(C)CCC(=O)C2.CC1=C(C)C=C2C(=C1)NC1=C(NC(=O)NC1=O)N2C[C@H](O)[C@H](O)[C@H](O)COP(=O)([O-])[O-].O=O>>[H][C@@]12C[C@H](O)[C@@]3([H])CC(=O)CC[C@]3(C)[C@@]1([H])CC[C@@]1(C)[C@@]2([H])CC[C@]1([H])[C@H](C)[C@@H](O)[C@H](O)CC(C)C.CC1=C(C)C=C2C(=C1)/N=C1/C(=O)[N-]C(=O)N=C1N2C[C@H](O)[C@H](O)[C@H](O)COP(=O)([O-])[O-].[H]O[H].[H+]
Status: approved, chemically balanced.

Enzymes curated in Swiss-Prot (1 proteins, 1 organisms):
- Arabidopsis thaliana (Mouse-ear cress): CYP85A2, Cytochrome P450 85A2 (Q940V4; physiological direction left-to-right; experimental; PMID:11402205)

Literature: PMID:22170941

These participants make up RHEA:70127: 3-dehydro-6-deoxo-28-norteasterone + reduced [NADPH--hemoprotein reductase] + O2 = 3-dehydro-6alpha-hydroxy-28-norteasterone + oxidized [NADPH--hemoprotein reductase] + H2O + H(+)
Comment: RHEA:70127 part of RHEA:70123
